Regulator: retinal
Type: small molecule
Organism: Homo sapiens
Identifier: CHEBI:15035

Targets:
retinal (small molecule) up-regulates the quantity of all-trans-retinoic acid (small molecule) as its precursor. PMID 21621639